JP8 aviation fuel (part 1 of 2)
Rattus norvegicus, Comparative Toxicogenomics Database, MeSH C098607

JP8 aviation fuel affects the methylation of gene:
- 1700012B07Rikl, 1700040F17Rikl, 2600a1a2, 6430548M08Rikl, A1cf, A2ml1, Aadacl4fm2, Aass, Aatk, Abat, Abca1, Abca12, Abca13, Abca17, Abca3, Abca4, Abca5, Abca6, Abca8, Abca8a, Abcb10, Abcb11, Abcb1a, Abcb1b, Abcb4, Abcb5, Abcb9, Abcc10, Abcc12, Abcc2, Abcc3, Abcc4, Abcc8, Abcc9, Abcg3l1, Abcg3l4, Ablim1, Ablim2, Ablim3, Abo2, Abraxas2, Abtb3, Acaca, Acacb, Acad11, Acad9, Acadl, Acap2, Acbd3, Accsl, Acer2, Acer3, Acmsd, Acnat1, Aco1, Acot11, Acot12, Acox3, Acoxl, Acp3, Acsbg1, Acsf3, Acsl1, Acsl6, Acsm5, Acss3, Actb-ps6, Actl9b, Actn2, Actr2, Actr3b, Acvr1, Acvr1b, Acvr2b, Acvrl1, Acyp2, Ada, Adad1, Adam10, Adam12, Adam17, Adam18, Adam22, Adam23, Adam32, Adam4, Adam5, Adam7, Adamts12, Adamts13, Adamts14, Adamts15, Adamts16, Adamts17, Adamts18, Adamts19, Adamts2, Adamts20, Adamts3, Adamts5, Adamts6, Adamts7, Adamtsl1, Adamtsl2, Adamtsl3, Adap2, Adarb1, Adarb2, Adat2, Adcy1, Adcy2, Adcy3, Adcy7, Adcy8, Adcy9, Add2, Add3, Adgb, Adgra1, Adgra2, Adgra3, Adgrb3, Adgrd1, Adgre4, Adgrf1, Adgrf5, Adgrg3, Adgrg4, Adgrg5, Adgrg7, Adgrl3, Adgrl4, Adh6a, Adipoq, Adipor2, Adk, Adm, Adora2a, Adra1a, Adra1b, Adtrp, Aebp2, Afap1, Afap1l2, Afdn, Aff1, Aff2, Aff3, Aff4, Afg1l (PMID 35440735)
- Afp, Aftph, Agap1, Agbl1, Agbl4, Agfg1, Agk, Agmat, Auh, Agmo, Ago3, Ago4, Agpat2, Agpat3, Agpat4, Agps, Agtpbp1, Agtr1a, Agtr1b, Agxt2, Ahctf1, Ahcy, Ahnak, Ahrr, Ahsp, Aicda, Aig1, Aim2, Aire, Ak4, Ak7, Ak8, Ak9, Akap13, Akap6, Akap7, Akap9, Akirin1, Akr1a1, Akr1b8-ps2, Akr1c12l1, Akr1c13, Akr1c19, Akr1c3, Akr1c8, Akt2, Akt3, Alcam, Aldh18a1, Aldh1a1, Aldh1a2, Aldh1l2, Aldh3a1, Aldh8a1, Aldoart2, Alg14, Alg6, Alg9, Alk, Alkal1, Alox5ap, Alpk1, Alpk2, Alpl, Alx4, Amd1-ps2, Amer3, Amfr, Amotl1, Ampd3, Amph, Amy1, Amz2, Anapc10, Anapc5, Andpro, Angpt1, Ank1, Ank2, Ank3, Ankar, Ankdd1b, Ankef1, Ankh, Ankrd1, Ankrd11, Ankrd12, Ankrd17, Ankrd22, Ankrd26, Ankrd28, Ankrd31, Ankrd33b, Ankrd48, Ankrd44, Ankrd55, Ankrd6, Anks1b, Ano1, Ano10, Ano2, Ano3, Ano4, Ano6, Anpep, Antxr1, Antxr2, Anxa10, Anxa3, Anxa4, Aoah, Aopep, Ap1s2, Ap1s3, Ap2b1, Ap3b1, Apaf1, Apba1, Apba2, Apbb1ip, Apbb2, Apbh, Apcdd1l, Apip, Apln, Aplnr, Aplp2, App, Appl2, Aqp7, Aqp9, Arap1, Arap2, Arb2a, Areg, Arf4, Arf6, Arfgef3, Arfip1, Arglu1, Arhgap10, Arhgap12, Arhgap15, Arhgap18, Arhgap20, Arhgap21, Arhgap22, Arhgap24, Arhgap25, Arhgap28, Arhgap29 (PMID 35440735)
- Arhgap31, Arhgap32, Arhgap39, Arhgap42, Arhgap44, Arhgap5, Arhgap6, Arhgef10, Arhgef10l, Arhgef15, Arhgef18, Arhgef28, Arhgef3, Arhgef4, Arhgef40, Arhgef9, Arid1a, Arid1b, Arid2, Arid3b, Arid4a, Arid4b, Arid5b, Ark2c, Arl13a, Arl14, Arl14epl, Arl15, Arl2, Arl3, Arl4d, Armc1, Armc12, Armc2, Armc8, Armc9, Armcx4, Armh3, Arpp21, Arrb1, Arsb, Arsg, Arsj, Arsk, Art2b, Arxes2, Asah2, Asap1, Asb13, Asb18, Asb3, Asb4, Asb7, Asb8, Ascc2, Ascc3, Ascl2, Asgr2, Ash1l, Asic2, Asic5, Asip, Pard3, Asph, Asphd2, Aspm, Asprv1, Astn1, Astn2, Asxl3, Asz1, Atad5, Atf1, Atf6, Atf7, Atf7ip, Atg10, Atg16l1, Atg5, Atg7, Atl1, Atosa, Atp10a, Atp10b, Atp10d, Atp11a, Atp11c, Atp12a, Atp13a4, Atp13a5, Atp1a1, Atp2a2, Atp2a3, Atp2b1, Atp2b2, Atp2b4, Atp2c1, Atp4a, Atp5mc2l2, Atp6v0a4, Atp6v0e1, Atp6v1b2, Atp6v1c1, Atp6v1h, Atp7b, Atp8a1, Atp8a2, Atp8b1, Atp8b2, Atp8b3, Atp8b4, Atp9b, Atrnl1, Atxn1, Atxn10, Atxn7, Atxn7l1, Aven, Awat1, Axdnd1, Azin2, B3galt1, B3galt5, B3glct, B4galnt3, B4galt5, B4galt7, Baalc, Bace2, Bach2, Bahcc1, Bak1, Bank1, Bard1, Baz2b, Bbox1, Bbs2, Bbs9, Bbx, Bcap29, Bcas1, Bcas3, Bcat1, Bckdhb, Bcl11a, Bcl11b, Bcl3, Bcl7a, Bcl9, Bclaf1, Bco2 (PMID 35440735)
- Bcr, Bdp1, Becn2, Bend7, Best3, Bet1, Bfsp1, Bfsp2, Bhmt, Bhmt2, Bicc1, Bicd1, Bicdl1, Bin1, Birc6, Blk, Blnk, Bltp1, Bltp3b, Bmal1, Bmf, Bmp1, Bmp2k, Bmp3, Bmp5, Bmp6, Bmp8b, Bmper, Bmpr1b, Bnc2, Bod1l1, Boll, Bop1, Borcs5, Bpgm, Bpi, Bpifa2f, Bpifc, Bptf, Braf, Brca1, Brd1, Brd10, Brd3, Brd4, Brdt, Brinp1, Brinp2, Brinp3, Brpf3, Bsn, Bsph1, Btbd16, Btbd7, Btbd9, Btd, Btf3l6, Btg3, Btla, Btn3a2, Btnl8, Btrc, Bzw2, C10h5orf47, C11h3orf70, C13h1orf21, C16h10orf71, C19h1orf198, C1galt1, C1h9orf85, C1qtnf1, C1qtnf3, C2cd5, C2h4orf33, C3h11orf96, C4h2orf42, C5, C5h1orf141, C5h6orf163, C5h8orf34, C6, C7, C7h12orf42, C7h8orf76, C8a, C9, Cab39, Cab39l, Cabcoco1, Cabin1, Cabp2, Cachd1, Cacna1a, Cacna1b, Cacna1c, Cacna1d, Cacna1e, Cacna2d1, Cacna2d3, Cacna2d4, Cacnb2, Cacnb4, Cacng2, Cacng5, Cadm1, Cadm2, Cadps, Cadps2, Cage1, Calb2, Calcb, Calcrl, Cald1, Caln1, Camk1d, Camk1g, Camk2a, Camk4, Camkmt, Camta1, Cap1, Cap2, Capn11, Capn13, Capn15, Capn3, Capn9, Caps2, Ca10, Ca12, Ca3, Ca5b, Ca6, Card11, Card6, Carmil1, Casp14, Casp7, Casp8ap2, Casr, Cast, Casz1, Catsperb, Catspere, Cav3, Cbfa2t3, Cbl, Cblb, Cblc, Cblif (PMID 35440735)
- Cbln4, Cbs, Cby3, Cc2d2a, Ccar1, Ccbe1, Ccdc112, Cfap263, Ccdc12, Ccdc121, Ccdc122, Ccdc138, Ccdc141, Ccdc144b, Ccdc146, Ccdc148, Ccdc149, Ccdc150, Ccdc160, Ccdc169, Ccdc171, Ccdc175, Ccdc178, Ccdc18, Ccdc180, Ccdc181, Ccdc182, Ccdc185, Ccdc186, Ccdc196, Ccdc3, Ccdc30, Ccdc33, Ccdc34, Ccdc40, Ccdc43, Ccdc50, Ccdc6, Ccdc60, Ccdc68, Ccdc73, Ccdc7b, Ccdc81, Ccdc83, Ccdc85a, Ccdc85c, Ccdc88a, Ccdc88b, Ccdc88c, Ccdc91, Ccdc93, Ccer1, Cck, Ccl20, Ccl21, Ccl24, Ccm2l, Ccn5, Ccnb3, Ccne1, Ccng2, Ccnj, Ccnjl, Ccno, Ccny, Ccp110, Ccr3, Ccr4, Ccr6, Ccrl2, Ccser1, Cct6a-ps2, Cct6a-ps3, Ccz1, Cd101, Cd109, Cd160, Cd1d1, Cd2, Cd200r1l, Cd209c, Cd244, Cd247, Cd274, Cd2ap, Cd300c, Cd300ld, Cd302, Cd40, Cd47, Cd48, Cd6, Cd70, Cd80, Cd82, Cd86, Cd96, Cd99l4, Cdc123, Cdc14a, Cdc14b, Cdc20b, Cdc25a, Cdc27, Cdc37l1, Cdc42bpa, Cdc42bpb, Cdc42bpg, Cdc42ep1, Cdc42se2, Cdca3l1, Cdca4, Cdca7l, Cdh1, Cdh10, Cdh11, Cdh12, Cdh13, Cdh17, Cdh18, Cdh2, Cdh20, Cdh22, Cdh23, Cdh26, Cdh5, Cdh6, Cdh8, Cdh9, Cdhr18, Cdk1, Cdk11bl1, Cdk14, Cdk17, Cdk19, Cdk20, Cdk5rap3, Cdk6, Cdk8, Cdkal1, Cdkn2aip, Cdon, Cds1, Cdsn, Cdx2, Cdyl, Cdyl2, Ceacam3, Cela3b, Celf2 (PMID 35440735)
- Celf4, Celf6, Celsr1, Cemip2, Cep112, Cep120, Cep126, Cep128, Cep135, Cep162, Cep164, Cep170, Cep350, Cep78, Cep85l, Cerkl, Cers3, Cers4, Cers6, Cert1, Ces1d, Ces1f, Ces2e, Ces4a, Cetn4, Cfap161, Cfap206, Cfap210, Cfap221, Cfap251, Cfap43, Cfap44, Cfap45, Cfap47, Cfap52, Cfap54, Cfap58, Cfap61, Cfap70, Cfap77, Cfap91, Cfap97, Cfh, Cfhr4, Cfl2, Cftr, Cgnl1, Chat, Chchd3, Chchd6, Chchd7, Chd1, Chd1l, Chd2, Chd4, Chd5, Chd6, Chd7, Chd8, Chd9, Chek2, Chga, Chgb, Chia, Chit1, Chmp3, Chn1, Chrdl2, Chrm3, Chst10, Chst11, Chst15, Chst4, Chst8, Chsy3, Cib4, Cidea, Ciita, Cilk1, Cipc, Cisd2, Cit, Cited1l1, Ckmt2, Clasp1, Clasp2, Clca1, Clca5, Clcn1, Clcn5, Cldn10, Cldn11, Cldn16, Cldn18, Cldn34d, Clec10a, Clec2m, Clec4a2, Clec4a3, Clec4b2, Clhc1, Clic5, Clic6, Clint1, Clip1, Clip2, Clip4, Clmp, Cln5l1, Clnk, Clock, Clrn3, Clspn, Clstn2, Cltrn, Clvs1, Clvs2, Clybl, Cmah, Cmip, Cmklr1, Cmklr2, Cmss1, Cmtm7, Cmtm8, Cmya5, Cnbd1, Cnbd2, Cndp2, Cnga1, Cngb1, Cngb3, Cnih1, Cnih3, Cnksr2, Cnksr3, Cnnm1, Cnnm2, Cnot1, Cnot2, Cnot4, Cnpy3, Cnst, Cntn1, Cntn3, Cntn4, Cntn5, Cntn6, Cntnap2, Cntnap4 (PMID 35440735)
- Cntnap5b, Cntnap5c, Cntrl, Coa7, Coa8, Cobl, Cobll1, Cog5, Coil, Col13a1, Col14a1, Col15a1, Col18a1, Col19a1, Col22a1, Col24a1, Col25a1, Col26a1, Col2a1, Col4a1, Col4a2, Col4a5, Col4a6, Col5a1, Col5a2, Col5a3, Col6a3, Col6a5, Col8a1, Col9a1, Colec10, Colec12, Commd1, Commd10, Commd9, Coprs, Cops2, Coq2, Coro1c, Coro2b, Cotl1, Cox10, Cox18, Cox7b2, Cox7c, Cox8c, Cp, Cpa3, Cpa6, Mug6, Cpb1, Cpe, Cpeb2, Cpeb4, Cped1, Cpn1, Cpne2, Cpne4, Cpne5, Cpne8, Cpox, Cpped1, Cpq, Cps1, Cpsf4l, Cpt1a, Cpvl, Cpxm2, Cpz, Cracd, Cracdl, Crb2, Crbn, Crcp, Creb1, Creb3l2, Creb5, Crebbp, Creg2, Crem, Crhbp, Crhr1, Crhr2, Crim1, Crip2l2, Crispld1, Crispld2, Crk, Crnde, Crot, Crp, Crppa, Crtac1, Crtap, Cry1, Crybb2, Crygn, Cryl1, Cryz, Cryzl1, Csad, Cse1l, Csf2rb, Csgalnact1, Csgalnact2, Csl1, Csmd1, Csmd2, Csmd3, Csn1s1, Csnk1e, Csnk1g1, Csnk2a1, Csnk2a2, Cspg4b, Cspp1, Csrnp3, Cst2l, Cstb, Cstpp1, Ctdsp1-ps1, Ctdspl, Ctif, Ctnna1, Ctnna2, Ctnna3, Ctnnal1, Ctnnbip1, Ctnnbl1, Ctnnd2, Ctps1, Ctps1-ps2, Ctrb1, Ctsg, Ctsm, Ctsr, Ctss, Cttnbp2nl, Ctu1, Cubn, Cux1, Cux2, Cwc27, Cwf19l2, Cxcl3, Cxcl6, Cyb5r3, Cyb5r4, Cybrd1, Cyfip1 (PMID 35440735)
- Cygb, Cyp11b2, Cyp1a2, Cyp20a1, Cyp24a1, Cyp2b3, Cyp2c13, Cyp2c23, Cyp2c24, Cyp2c7, Cyp2s1, Cyp3a18, Cyp3a71-ps, Cyp3a9, Cyp4a8, Cyp4f18, Cyp4f39, Cyp4v3, Cysltr2, Cystm1, Cyth4, Cytip, Cytl1, Cyyr1, Daam1, Dab1, Dach1, Dach2, Dact2, Dagla, Daglb, Dapk1, Daw1, Dbx2, Dcaf11, Dcaf13, Dcaf4, Dcaf5, Dcaf6, Dcbld1, Dcc, Dcdc1-ps1, Dcdc2a, Dchs2, Dclk1, Dclk2, Dclk3, Dcp1a, Dct, Dctd, Dctn6, Dcun1d1, Dcun1d4, Ddah1, Ddhd2, Ddi2, Ddr2, Ddx11, Ddx18, Ddx3y, Ddx43, Ddx46, Ddx52, Ddx6, Ddx60, Decr1, Defal1, Defb1, DEFB12, Defb23, Defb5, Dennd1a, Dennd1b, Dennd2a, Dennd2b, Dennd4a, Depdc1b, Depdc5, Deup1, Dgkb, Dgke, Dgkg, Dgkh, Dgki, Dglucy, Dhodh, Dhrs2, Dhrs2l1, Dhrs7b, Diaph2, Diaph3, Dio1, Dip2a, Dip2b, Dip2c, Dipk1c, Disc1, Disp1, Dixdc1, Dkc1, Dkk1, Dkk2, Dkk4, Dlc1, Dlec1, Dleu7, Dlg1, Dlg2, Dlg5l17, Dlgap1, Dlgap2, Dlgap4, Dlgap5, Dlx3, Dmbt1, Dmc1, Dmd, Dmp1, Dmrt1, Dmrt2, Dmrtb1, Dmxl1, Dnaaf11, Dnaaf6, Dnaaf9, Dnah1, Dnah11, Dnah12, Dnah17, Dnah2, Dnah5, Dnah6, Dnah7, Dnah8, Dnah9, Dnai2, Dnai3, Dnai4, Dnajb14, Dnajc1, Dnajc10, Dnajc11, Dnajc13, Dnajc21, Dnajc25, Dnajc3, Dnajc6, Dnal4-ps1, Dner, Dnm3 (PMID 35440735)
- Dnmbp, Dnmt1, Dnpep, Dntt, Doc2b, Dock1, Dock10, Dock2, Dock3, Dock4, Dock5, Dock7, Dock8, Dock9, Dok5, Dok6, Dok7, Dpep2, Dpep3, Dpf3, Dpm3-ps1, Dpp10, Dpp4, Dpp6, Dpp8, Dppa3, Dppa5, Dppa5l1, Dpy19l1, Dpy19l2, Dpy19l3, Dpyd, Dpys, Dpysl2, Dpysl3, Dram1, Drd3, Drgx, Drosha, Dsc3, Dscam, Dscaml1, Dsel, Dsp, Dst, Sult2a2, Dtd1, Dtnb, Dtwd2, Dtx1, Dusp10, Dusp22, Dusp4, Dym, Dync1i1, Dync2h1, Dync2i1, Dynll2, Dynlrb2, Dyrk1a, Dyrk2, Dyrk3, Dyrk4, Dysf, Dytn, Dzip1, Dzip1l, E2f7, Eaf2, Ears2, Ears2l1, Ebf1, Ebf2, Ebf3, Ebf4, Ece1, Ecpas, Ecrg4, Ect2, Ect2l, Eda, Edem1, Edil3, Edn3, Ednrb, Edrf1, Eea1, Eef1a1-ps13, Eef1e1-ps2, Eef2k, Eefsec, Eeig2, Eepd1, Efcab11, EFCAB13, Efcab5, Efcab6, Efcab7, Efcab8, Efcc1, Efemp1, Efhb, Efhc2, Efna5, Efnb2, Efr3b, Egfem1, Egfr, Egln3, Ehbp1, Ehd3, Ehhadh, Lbp, Eif2ak1, Eif2ak4, Eif2b2, Eif2d, Eif2s2, Eif3a, Eif4e3, Eif4ebp1, Eif4g2, Eif4g3, Eif5b, Eipr1, Elapor1, Elapor2, Elavl2, Elavl4, Elf2, Elk4, Elmo1, Elmod1, Elobl6, Elob-ps10, Elovl6, Elp1, Elp3, Elp4, Emb, Eml1, Eml2, Eml5, Eml6, En1, Enah, Enc1, Endou, Engase, Eno1l3, Eno1-ps13, Enox1 (PMID 35440735)
- Enpp1, Enpp3, Enpp6, Entpd1, Entpd3, Entpd7, Entrep1, Entrep2, Eogt, Epas1, Epb41, Epb41l2, Epb41l3, Epb41l4a, Epb41l4b, Epb41l5, Epc1, Epc2, Epg5, Epha3, Epha4, Epha5, Epha6, Epha7, Ephb1, Ephb2, Ephb3, Epm2a, Epn2, Eprs1, Eps15, Eps8, Eps8l3, Epsti1, Erap1, Erbb4, Erc1, Erc2, Ercc5, Ercc6, Ercc6l2, Erfl, Erg, Eri3, Erich1, Erich2, Erich3, Erich6, Erlec1, Erlin1, Ermard, Ern1, Ero1a, Ero1b, Erp27, Erp44, Esco2-ps1, Esm1, Esr1, Esr2, Esrp1, Esrrb, Esrrg, Etfbkmt, Etl4, Ets1, Etv6, Eva1c, Evc, Evc2, Evl, Evpl, Exd2, Exoc1, Exoc2, Exoc3, Exoc3l2, Exoc4, Exoc6, Exoc6b, Exog, Ext1, Ext2, Eya1, Eya2, Eya4, Ezr, F11r, F2r, F5, F8, Fads2, Faf1, Fam107a, Fam107b, Fam110b, Fam114a1, Fam120b, Fam120c, Fam124a, Fam133b, Fam13a, Fam13c, Fam149a, Fam161a, Fam163b, Fam169b, Fam170a, Fam171a1, Fam174b, Fam184a, Fam184b, Fam185a, Fam193b, Fam204a, Fam20a, Fam20c, Fam220a, Fam227b, Fam234b, Fam3a, Fam3d, Fam53a, Fam53b, Fam78a, Fam78b, Fam81a, Fam81b, Sack1a, Fam89a, Fam8a1, Fam90a1a, Fam91a1, Fam98a, Fam98b, Fam9b, Fancd2, Fap, Far2, Farp1, Farp2, Fars2, Fat1, Fat3, Fat4, Faxc, Faxdc2, Fbln1, Fbln2, Fbln5 (PMID 35440735)
- Fbn1, Fbn2, Fbrsl1, Fbxl13, Fbxl17, Fbxl18l1, Fbxl2, Fbxl4, Fbxl7, Fbxo11, Fbxo15, Fbxo28, Fbxo36, Fbxo38, Fbxo4, Fbxo42, Fbxo7, Fbxo8, Fbxw11, Fbxw7, Fbxw8, Fcgbp, Fcgr2b, Fchsd2, Fdx1, Fech, Fer, Fer1l6, Fermt2, Fetub, Fgd3, Fgd4, Fgd6, Fgf10, Fgf12, Fgf13, Fgf14, Fgf2, Fgf23, Fgf6, Fgfr1, Fgfr4, Fggy, Fgl1, Fhad1, Fhdc1, Fhip1a, Fhit, Fhl1, Fhl2, Fhod3, Fig4, Fign, Fignl2, Filip1, Fkbp5, Fkbp6, Fkbp9, Fli1, Flnb, Flnc, Flrt2, Flrt3, Flt1, Flt4, Fmn1, Fmn2, Fmnl2, Fmo1, Fn1, Fnbp1l, Fndc1, Fndc3a, Fndc3b, Fndc3c1, Fntb, Focad, Foxa1, Foxe1, Foxf2, Foxi1, Foxi2, Foxk2, Foxn3, Foxn4, Foxo3, Foxo6, Foxp1, Foxp2, Foxp4, Foxr2, Fpgt, Fras1, Frem2, Frem3, Frg1-ps1, Frmd3, Frmd4a, Frmd4b, Frmd6, Frmpd1, Frmpd2, Frmpd3, Frmpd4, Frrs1, Frs2, Fry, Fryl, Fscn1, Fsip2, Fst, Fstl4, Fstl5, Fth1l1, Fthl17a, Ftl1l6, Ftmt, Fto, Fusl1, Fut8, Fut9, Fxr1, Fyb1, Fyb2, Fyn, Fzd6, Fzd8, G3bp2, G6pd, Gab1, Gabbr1, Gabbr2, Gabpa, Gabpb1, Gabra1, Gabra3, Gabra5, Gabrb2, Gabrg3, Gabrp, Gabrr3, Gadl1, Gak, Galk2, Galnt1, Galnt10, Galnt13, Galnt15, Galnt16, Galnt17 (PMID 35440735)
- Galnt18, Galnt3, Galnt5, Galnt6, Galnt7, Galntl6, Galr1, Gap43, Gapdh-ps1, Gapdh-ps102, Gapvd1, Garem1, Garin2, Gas7, Drc4, Gask1b, Gata2, Gata3, Gata4, Gatad2b, Gatm, Gbe1, Gbf1, Gbp1, Gbp1-ps1, Gbp5, Gcc2, Gcg, Gcnt2, Gdap1, Gdap2, Gdf6, Gdnf, Gdpd4, Gdpd5, Gfod1, Gfod2, Gfpt2, Gfra2, Gfra3, Gga1, Ggh, Ggta1, Ghr, Ghsr, Gigyf2, Gimd1, Gins2, Gins3, Gipc2, Gipr, Gja1, Gjb2, Gk2, Gk5, Gkap1, Glb1, Glb1l2, Glb1l3, Glcci1, Glce, Gldn, Gli2, Glipr1l1, Glis1, Glo1, Glp1r, Glra2, Glra3, Glrx3, Glt8d2, Glyatl2, Gmds, Gmfb, Gmpr, Gna11, Gna12, Gna13, Gna15, Gnai3, Gnao1, Gnaq, Gnas, Gnb1l, Gnb5, Gne, Gng2, Gng7, Gnpda2, Gnpnat1, Golga5, Golga7, Golgb1, Golim4, Golm1, Golm2, Golph3, Got1l1, Got2, Gp2, Gpa33, Gpam, Gpat3, Gpatch1, Gpatch2, Gpc3, Gpc5, Gpc6, Gpcpd1, Gpd1l, Gpd2, Gphb5, Gphn, Gpnmb, Gpr12, Gpr137c, Gpr155, Gpr158, Gpr160, Gpr176, Gpr180, Gpr19, Gpr33-ps1, Gpr37, Gpr39, Gpr4, Gpr6, Gpr87, Gprc5a, Gprin3, Gpsm1, Gpsm2, Gpx7, Gramd1b, Gramd1c, Gramd2b, Grb10, Grb14, Greb1l, Grem1, Grhl2, Grhl3, Gria1, Gria2, Gria4, Grid1, Grid2, Grid2ip, Grifin, Grik1 (PMID 35440735)
- Grik2, Grik3, Grik4, Grik5, Grin2a, Grin2b, Grk3, Grk4, Grlf1-ps1, Grm1, Grm3, Grm5, Grm7, Grm8, Grsf1, Grxcr1, Gsap, Gsdmd, Gse1, Gsg1l, Gsn, Gsta5, Gstcd, Gstk1, Gstm2, Gstt4, Qtman, Gtf2a1, Gtf2e2, Gtf2f2, Gtf2i, Gtf2ird1, Gtf3c5, Gtpbp4-ps3, Gtpbp8, Guca2b, Gucy1a2, Gucy1b2, Gucy2c, Gucy2e, Gucy2f, Gucy2g, Gulp1, Gxylt1, Gxylt2, Gypc, Gys2, Gzma, Haao, Hacd1, Hacd2, Hand1, Hao2, Hapln1, Has1, Havcr1, Havcr2, Hbe1, Hcls1, Hcn1, Hcn4, Hcrtr1, Hdac1l, Hdac2, Hdac4, Hdac7, Hdac9, Hdhd2, Heatr5a, Heatr5b, Hebp1, Hectd1, Hectd2, Hectd4, Hecw1, Hecw2, Heg1, Helt, Hepacam2, Heph, Herc1, Herc2, Herc3, Herc6, Herpud1, Hes1, Hesx1, Hexb, Hey2, Hgd, Hhat, Hhip, Hhipl2, Hibch, Hip1, Hipk2, Hipk3, Hira, Hivep1, Hivep2, Hivep3, Hjv, Hk1, Hk2, Hltf, Hlx, Hmcn1, Hmcn2, Hmga1, Hmgb1, Hmgb1-ps17, Hmgcll1, Hmgn2-ps3, Hmgn3, Hmgxb4, Hmox2, Hnf1b, Hnf4a, Hnmt, Hnrnpa1-ps26, Hnrnpf, Hnrnpll, Hnrnpm, Homer1, Homer2, Hook1, Hook3, Hopx, Hormad2, Hoxb1, Hpcal1, Hpgds, Hpn, Hpse, Hpse2, Hrct1, Hrh1, Hrh2, Hrh4, Hs2st1, Hs3st2, Hs3st5, Hs6st3, Hsbp1l1, Hsd11b1, Hsd17b12, Hsd17b2, Hsd17b3, Hsd17b4, Hsd3b3 (PMID 35440735)
- Hspa12a, Hspg2, Htr1a, Htr1d, Htr2a, Htr2c, Htr3b, Htr4, Htr7, Htra1, Htra3, Htt, Hunk, Hyal5, Hyal6, Hycc1, Hydin, Hykk, Ibsp, Ica1, Ica1l, Ice1, Ice2, Icos, Icoslg, Id3, Id4, Ide, Ifgga4l, Ifi44l, Ifitm6, Ifna12l, Ifnar2, Ifng, Ifngr1, Ifnlr1, Ift140, Ift27, Ift43, Ift74, Igdcc4, Igf1, Igf1r, Igf2bp2, Igf2bp3, Igf2r, Igfbp2, Igfbp5, Igfbp7, Ighg1, Igsf11, Igsf21, Igsf23, Igsf9b, Ikbip, Ikbkb, Ikzf2, Ikzf3, Il12a, Il12b, Il13ra2, Il15ra, Il16, Il17f, Il17ra, Il18rap, Il19, Il1r2, Il1rap, Il1rapl1, Il1rapl2, Il1rl1, Il1rl2, Il20ra, Il21, Il22ra2, Il23r, Il31ra, Il33, Il36g, Ildr1, Ildr2, Immp2l, Impg1, Impg2, Inf2, Ing3, Inpp4a, Inpp4b, Inpp5a, Insig1, Insig2, Insr, Ints10, Ints13, Ints8, Intu, Invs, Ip6k1, Ipmk, Drc11, Iqch, Iqck, Iqgap1, Iqgap2, Iqub, Irak1bp1, Irak2, Irak3, Irf2, Irf8, Irs2, Irs4, Irx6, Ism1, Ism2, Itfg1, Itga1, Itga11, Itga2b, Itga4, Itga5, Itga8, Itgb3, Itgb4, Itgb6, Itgbl1, Itih2, Itpkb, Itpr1, Itpr2, Itpr3, Itprid1, Itprid2, Itsn1, Itsn2, Ivd, Ivns1abp, Iyd, Jade1, Jag2, Jak1, Jak2, Jakmip1, Jakmip2, Jakmip3, Jazf1, Jcad, Jdp2, Jhy (PMID 35440735)
- Jmjd1c, Jph2, Jpt2l1, Jpx, Jup, Kalrn, Kank1, Kank4, Kansl1, Kansl1l, Kat6a, Kat6b, Katnal1, Katnal2, Kazn, Kbtbd12, Kcmf1, Kcna4, Kcna5, Kcna6, Kcnab1, Kcnb2, Kcnd2, Kcnd3, Kcne5, Kcnf1, Kcng1, Kcng2, Kcng3, Kcng4, Kcnh1, Kcnh5, Kcnh7, Kcnh8, Kcnip1, Kcnip2, Kcnip4, Kcnj12, Kcnj3, Kcnj5, Kcnj6, Kcnk1, Kcnk10, Kcnk12, Kcnk13, Kcnk2, Kcnk3, Kcnk5, Kcnma1, Kcnmb2, Kcnmb4, Kcnn3, Kcnn4, Kcnq1, Kcnq4, Kcnq5, Kcns2, Kcnt1, Kcnt2, Kcnu1, Kcnv1, Kcp, Kctd1, Kctd16, Kctd8, Kdm1a, Kdm2a, Kdm2b, Kdm4b, Kdm4c, Kdm5a, Kdm6a, Khdrbs2, Khdrbs3, Kiaa0825, Kiaa1210, Kiaa1328, Kiaa1549, Kiaa1671, Kiaa1755, Kiaa1958, Kiaa2012, Kics2, Kif11, Kif13a, Kif14, Kif16b, Kif1c, Kif20b, Kif21a, Kif26b, Kif28, Kif3b, Kif5c, Kif6, Kifap3, Kifbp, Kirrel1, Kirrel3, Kiz, Kl, Klf12, Klf17, Klf2, Klf5, Klf5-ps1, Klf8, Klf9, Klhdc1, Klhdc10, Klhdc8a, Klhl1, Klhl14, Klhl18, Klhl2, Klhl23, Klhl28, Klhl29, Klhl3, Klhl32, Klhl36, Klhl38, Klk13, Klra1, Klra22, Klrb1b, Klrd1, Klrg1, Klri1, Kmo, Kmt2e, Kmt5a, Kndc1, Kng1, Knstrn, Kpna5, Kprp, Kras, Krcc1, Kremen1, Krt2, Krt23, Krt25, Krt42, Krt7, Krt71, Krt76, Krt8, Krt85, Krtap13-1 (PMID 35440735)
- Krtap8-1, Ksr1, Ksr2, Ktn1, Ky, Kyat3, Kynu, L1td1, L3mbtl1, L3mbtl3, L3mbtl4, Lair1, Lama1, Lama2, Lama3, Lama4, Lamc1, Lamc3, Lancl3, Lao1, Laptm4a, Large1, Larp4b, Lars1, Lars2, Lats1, Lbh, Lbhd2, Lca5, Lclat1, Lcor, Lcorl, Lcp1, Ldb2, Ldhb, Ldlr, Ldlrad3, Ldlrad4, Lekr1, Letm2, Lgals7, Lgmn, Lgr5, Lgr6, Lhfpl2, Lhpp, Lifr, LILRA3, Lilrb1, Lilrb4, Limch1, Limk1, Lin28a, Lin28b, Lin52, Lin7a, Lingo1, Lipa, Lipc, Lipf, Lipk, Lix1, Lmbr1, Lmbrd2, Lmln, Lmnb1, Lmntd1, Lmo3, Lmo4, Lmo7, Lmx1b, Lnc012, Lnc056, Lnp1, Lonrf2, Lonrf3, Lox, Loxhd1, Lpar1, Lpar3, Lpcat1, Lpcat2, Lpin1, Lpl, Lpp, Lpxn, Lrba, Lrch3, Lrfn2, Lrfn5, Lrguk, Lrig1, Lrig3, Lrp1, Lrp12, Lrp1b, Lrp2, Lrp3, Lrp5, Lrpprc, Lrrc15, Lrrc20, Lrrc27, Lrrc28, Lrrc30, Lrrc42, Lrrc49, Lrrc4b, Lrrc4c, Lrrc55, Lrrc69, Lrrc7, Lrrc74a, Lrrc8c, Lrrc8d, Lrrc9, Lrrd1, Lrrfip1, Lrrfip2, Lrriq1, Lrriq3, Lrrk1, Lrrk2, Lrrn1, Lrrn2, Lrrtm4, Lsamp, Lsm14a, Lsm6, Ltbp1, Ltbp4, Luc7l3, Luzp2, Luzp4, Ly49s4, Ly6cl1, Ly6e, Ly75, Lyn, Lypd6, Lyrm7, Lysmd4, Lyst, Lyzl4, M1ap, Mab21l3, Macc1, Maco1, Macrod2, Macroh2a1 (PMID 35440735)
- Mad1l1, Mael, Mageb4, Magi1, Magi2, Magi3, Majin, Mak, Mall, Malrd1, Maml2, Maml3, Man1c1, Man2a1, Man2a2, Man2b2, Manba, Manea, Map1b, Map2, Map2k1, Map2k4, Map2k5, Map2k6, Map3k1, Map3k13, Map3k14, Map3k2, Map3k20, Map3k4, Map3k5, Map3k7cl, Map4, Map4k3, Map4k4, Map7, Map9, Mapk10, Mapk14, Mapk4, Mapk6, Mapk8, Mapkapk2, Mapkapk3, Mapre2, Mark1, Mark2, Marveld1, Mas1l, Mast2, Mast4, Mat2al1, Matn1, Matn2, Matr3-ps2, Mb21d2, Mbd2, Mbd5, Mblac2, Mbnl1, Mbnl2, Mboat1, Mboat2, Mbp, Mc5r, Mcc, Mccc1, Mccc2, Mcf2, Mcf2l, Mcm4-ps1, Mcm5, Mcm9, Mcoln3, Mcph1, Mcpt1l3, Mcpt8l3, Mctp1, Mctp2, Mcu, Mdfi, Mdfic, Mdga1, Mdga2, Mdh1, Mdh1b, Mdn1, Me2, Me3, Meaf6, Meak7, Mecom, Med10, Med12l, Med13, Med13l, Med17, Med21, Med27, Med6, Med9, Mef2a, Mef2d, Mefv, Megf10, Megf11, Megf6, Megf8, Megf9, Meig1, Meiob, Meioc, Meis1, Melk, Meox1, Meox2, Mep1a, Mertk, Mest, Met, Metap2, Metrnl, Mettl15, Mettl2a, Mettl24, Mettl25, Mfap1al1, Mfap5, Mfhas1, Mfng, Mfsd1, Mfsd2a, Mfsd4b3, Mfsd6, Mgam, Mgat3, Mgat4c, Mgat5, Mgat5b, Mgmt, Mgp, Mgst1, Mical2, Mical3, Mill2, Micu1, Micu2, Mid1, Mindy3, Mindy4 (PMID 35440735)
- Mipep, Mipol1, Mir135a2, Mir138-1, Mir187, Mir3102, Mir327, Mir490, Mitf, Mknk1, Mlana, Mlip, Mllt10, Mlnr, Mlxip, Mlxipl, Mmd, Mmd2, Mmp15, Mmp17, Mmp20, Mmp24, Mms22l, Mn1, Mnat1, Mnd1, Mns1, Mob3b, Mogat2, Mon1a, Morc1, Morc2, Morc2b, Morc4, Mov10l1, Mpp7, Mpped1, Mpped2, Mptx1, Mpzl2, Mrc2, Mre11, Mreg, Mrgprb2, Mrgprb3l, Mrgprb4, Mrgprf, Mrgprx2, Mrgprx3, Mroh1, Mroh2b, Mroh6, Mroh9, Mrpl1, Mrpl17, Mrpl23, Mrpl3, Mrpl42, Mrps11, Mrps27, Mrps30, Mrps31, Mrps33, Mrps35, Mrps6, Mrrf, Mrs2, Mrtfa, Ms4a10, Ms4a7, Msantd3, Msh2, Msi2, Msl2, Msr1, Msra, Msrb3, Mt2-ps1, Mta3, Mtbp, Mtcl1, Mtcl3, Mtfmt, Mtfr2, Mthfd2l, Mthfs, Mtmr1, Mtmr12, Mtmr3, Mtmr6, Mtmr7, Mtnr1b, Mtpap, Mtr, Mtss1, Mttp, Mturn, Mtus1, Mtus2, Mtx2, Muc16, Muc17, Muc2, Muc5b, Mug2, Mup5, Musk, Mvb12b, Mybpc1, Mycn, Myf5, Myh10, Myh14, Myh15, Myh3, Myh7, Myl10, Myl4, Myl6l2, Mylip, Mylk, Mylk3, Mylk4, Myo10, Myo15a, Myo16, Myo18b, Myo1d, Myo1h, Myo3a, Myo3b, Myo5b, Myo5c, Myo6, Myo7b, Myo9a, Myocd, Myof, Myom1, Myom2, Myom3, Mypn, Myrf, Myrfl, Myrip, Myt1, N4bp1, Naa35, Naaladl2, Nacc2 (PMID 35440735)
- Nadk2, Naglt1, Nalcn, Nalf1, Nampt, Napb, Napsa, Nars2, Nav2, Nav3, Naxd, Nbas, Nbea, Nbeal1, Ncald, Ncam1, Ncam2, Ncapd3, Ncbp3, Nck1, Nck2, Nckap1, Nckap5, Ncoa1, Ncoa2, Ncoa3, Ncoa4, Ncoa5, Ncoa7, Ncor1, Ncor2, Ncr2, Ncs1, Ndc1, Ndfip1, Ndfip2, Ndn-ps1, Ndst3, Ndst4, Ndufa9, Ndufb4l3, Ndufs4, Ndufv2, Neb, Necab1, Necab2, Nectin2, Nedd4, Nedd4l, Nedd9, Nefm, Negr1, Neil3, Nek1, Nek10, Nek11, Nek7, Nelfa, Nell1, Nell2, Nemf, Nenf, Neto1, Neto2, Neu2, Neu3, Nf2, Nfam1, Nfasc, Nfatc1, Nfatc2, Nfia, Nfib, Nfil3, Nfkb1, Nfkbiz, Nfx1, Nfxl1, Nfya, Ngdn, Ngfr, Nhej1, Nhlrc2, Nhsl1, Nhsl3, Niban1, Nifk, Ninj1, Ninj2, Ninl, Nipal2, Nipbl, Nkain3, Nkap, Nkd1, Nkd2, Nkx1-2, Nkx6-3, Nlgn1, Nlk, Nlrc4, Nlrc5, Nlrp1a, Nlrp4a, Nmd3, Nme5, Nme7, Nme8, Nmi, Nmnat1, Nmnat2, Nms, Noc3l, Nol10, Nol4, Nom1, Nos1ap, Notch2, Notch3, Nova1, Nox3, Nox4, Noxa1, Npas2, Npas3, Npbwr1, Npc1, Npc1l1, Slc66a2, Npc2, Npffr2, Nphp3, Nphp4, Npl, Npnt, Npr3, Npsr1, Nptx2, Nr1h4, Nr2e1, Nr3c1, Nr3c2, Nr4a2, Nr4a3, Nrap, Nrbf2, Nrbf2l1, Nrcam, Nrde2, Nrep, Nrf1 (PMID 35440735)
- Nrg1, Nrg2, Nrg3, Nrip1, Nrp2, Nrros, Nrxn1, Nrxn2, Nrxn3, Ltap1, Nsd2, Nsd3, Nsf, Nsfl1c, Nsg2, Nsmce2, Nsmce4a, Nsun7, Nt5c2, Nt5dc1, Ntf3, Ntm, Ntmt2, Ntn1, Ntn4, Ntng1, Ntng2, Ntrk2, Ntsr1, Nuak1, Nubpl, Nucb2, Nudt12, Nudt13, Nudt3, Nudt7, Nuf2, Nufip1, Numb, Nup107, Nup133, Nup153, Nup160, Nup205, Nup210, Nup210l, Nup35, Nup42, Nup93, Nup98, Nupr1, Nwd2, Nxn, Nxpe1, Nxpe3, Nxpe4, Nxpe5, Nxpe5l3, Nxph1, Nyap2, Oacyl, Oas3, Oasl, Oaz1-ps1, Obscn, Oc90, Ocln, Ocm, Odad1, Odad2, Odf2l, Ofcc1, Ogfod3, Ogt, Oit3, Ola1, Olfm1, Olfm2, Olfm3, Olfm5, Olfml1, Olr1096, Olr1298-ps, Olr1400, Olr1523, Olr1537, Olr1756-ps, Olr1775-ps, Olr1809-ps, Olr1818-ps, Olr1827-ps, Olr1828-ps, Olr1829-ps, Olr220, Olr815-ps, Olr897-ps, Olr986-ps, Oma1, Opa1, Opcml, Ophn1, Oplah, Opn4, Opn5, Oprd1, Oprk1, Oprpn, Or10ac1, Or10ad1, Or10ag2, Or10ag52, Or10ag54b, Or10ak7b, Or10ak7f, Or10ak7g-ps1, Or10al37-ps1, Or10av1-ps1, Or10ax2-ps1, Or10g1b, Or10h1d, Or10n7, Or10p22, Or10s1, Or10w3, Or10x1, Or11h23-ps1, Or11h4d, Or11j4, Or11l3, Or11n2, Or12d2b, Or13a23, Or13a25, Or13a26c, Or13c3f, Or13d1, Or14a261-ps1, Or14c48-ps1, Or14e1-ps1, Or1e1, Or1e19b-ps1, Or1e22, Or1e23, Or1f19f, Or1f26, Or1f45, Or1j12, Or1j13, Or1j8b, Or1l4b (PMID 35440735)
- Or2a14, Or2a57, Or2ag17b-ps1, Or2aj4b, Or2f1b, Or2j5-ps1, Or2l13, Or2l5, Or2n1, Or2p2, Or2t45b, Or2t48, Or2t48b, Or2w1, Or2y11, Or2y13, Or3a10-ps1, Or4b1d, Or4c103b, Or4c107b-ps1, Or4c10b, Or4c11, Or4c12b-ps1, Or4c15, Or4c31f-ps1, Or4c58, Or4d10, Or4f14e, Or4f47, Or4f61b, Or4f61d, Or4f7b, Or4k35, Or4k37, Or4k45, Or4x5, Or4x6, Or51a42, Or51b17, Or51b6, Or51k7, Or51r1, Or52a5, Or52ad1b-ps1, Or52e15, Or52e2, Or52e51, Or52l1, Or55b10, Or5ac19, Or5al5b, Or5an1, Or5aq6, Or5aq6b-ps1, Or5aq7, Or5as2-ps1, Or5b107, Or5b107b-ps1, Or5b126-ps1, Or5b21, Or5b97-ps1, Or5bv1-ps1, Or5d41, Or5g24, Or5g27, Or5h17, Or5h17c, Or5k14, Or5k8, Or5o1, Or5p78c, Or5w12, Or5w13b, Or6b13, Or6c201, Or6c207b-ps1, Or6c223-ps1, Or6c235-ps1, Or6c236-ps1, Or6c243-ps1, Or6c246-ps1, Or6c2b, Or6c35, Or6c63, Or6c75b-ps1, Or6d12, Or6d12b, Or6d14, Or6f2, Or6y1, Or7a36, Or7a38c, Or7a39, Or7a44, Or7c19, Or7c70, Or7e174, Or7e176, Or7g16, Or7g31, Or7g35, Or7g36-ps1, Or7g40-ps1, Or7g42-ps1, Or8b101b, Or8b4, Or8g36c, Or8h7, Or8h9, Or8k1, Or8k3, Or8k32, Or8k40, Or8s16, Or8s8, Or9i14, Or9k2b, Or9k7, Or9m1-ps1, Or9r3, Orai2, Osbp2, Osbpl10, Osbpl1a, Osbpl3, Osbpl5, Osbpl6, Osbpl8, Osbpl9, Oscar, Oser1, Osmr, Osr1, Ostn, Otoa, Otof, Otog, Otogl, Otub1l1, Otud6b, Otud7a, Otulinl, Ovch2, Ovol2, Oxct1, Oxr1, P2rx3, P2ry10, P2ry14, P2ry6 (PMID 35440735)
- P3h2, P4ha1, Pabir2, Pacrg, Pacs1, Pacsin1, Padi2, Padi4, Pafah1b1, Pah, Paip1, Pak3, Pak5, Palm2akap2, Pald1, Palld, Pals1, Pals2, Pan3, Pank1, Pank3, Pantr1, Papln, Pappa2, Papss2, Paqr3, Paqr5, Paqr8, Pard3b, Pard6g, Park7, Parm1, Parn, Parp6, Parp8, Parva, Parvb, Pasd1, Pate2, Pate-f, Patj, Patz1, Pawr, Pax2, Pax3, Pax4, Pax5, Pax6, Pbrm1, Pbx1, Pbx3, Pbx4, Pcare, Pcbp3, Pcca, Pccb, Pcdh11x, Pcdh15, Pcdh7, Pcdh9, Pcdha4, Pcdhb22, Pced1b, Pced1bl1, Pcgf3, Pcgf5, Pclo, Pcm1, Pcmt1, Pcna-ps3, Pcnt, Pcnx1, Pcnx2, Pcp4, Pcp4l1, Pcsk1, Pcsk2, Pcsk5, Pcsk6, Pctp, Pcyox1, Pcyt1a, Pdc, Pdcd1lg2, Pdcl3, Pde10a, Pde11a, Pde1a, Pde1c, Pde2a, Pde3a, Pde3b, Pde4b, Pde4d, Pde4dip, Pde5a, Pde6a, Pde6c, Pde7b, Pde8b, Pde9a, Pdgfb, Pdgfd, Pdk3, Pdlim1, Pdlim3, Pdlim5, Pdpn, Pds5a, Pds5b, Pdss2, Pdxk, Pdzd2, Pdzd4-ps3, Pdzph1, Pdzrn4, Peak1, Pear1, Pebp4, Peg10, Peli1, Peli1-ps1, Peli2, Pemt, Pepd, Per3, Pex14, Pex26, Pex3, Pex5l, Pex7, Pfn2, Pgap1, Pgbd5, Pglyrp3, Pglyrp4, Pgm5, Phactr1, Phactr2, Phactr4, Phax, Phb1-ps19, Phc2, Phc3, Phf12, Phf14, Phf2, Phf20, Phf20l1, Phf24 (PMID 35440735)
